One subsystem of Chang2011_MetabolicNetworkReconstruction_ChlamydomonasReinhardtii (BioModels MODEL1106200000), a genome-scale metabolic model of Chlamydomonas reinhardtii: 3 reactions (part 2 of 2).

reaction | equation | compartment | EC | gene rule | PMID
Biomass (heterotrophic) | 0.0370622 Acetate [cytosol] + 7.97456e-08 alpha-Carotene [chloroplast] + 0.309071 L-Alanine [cytosol] + 1.59491e-08 Antheraxanthin [thylakoid Lumen] + 0.524141 L-Arabinose [cytosol] + 0.0949756 L-Arginine [cytosol] + 0.0651649 L-Asparagine [cytosol] + 0.0651649 L-Aspartate [cytosol] + 0.001185 2'-O-all-cis-5,9,12,15-octadecatetraenoyl-sulfoquinovosyldiacylglycerol (2'-18:4(5,9,12,15)/18:1(11Z)/16:0) [cytosol] + 0.001185 2'-O-all-cis-5,9,12,15-octadecatetraenoyl-sulfoquinovosyldiacylglycerol (2'-18:4(5,9,12,15)/18:1(9Z)/16:0) [cytosol] + 0.00118721 2'-O-all-cis-5,9,12,15-octadecatetraenoyl-sulfoquinovosyldiacylglycerol (2'-18:4(5,9,12,15)/18:2(9Z,12Z)/16:0) [cytosol] + 0.00118944 2'-O-all-cis-5,9,12,15-octadecatetraenoyl-sulfoquinovosyldiacylglycerol (2'-18:4(5,9,12,15)/18:3(9Z,12Z,15Z)/16:0) [cytosol] + 0.00118279 2'-O-all-cis-5,9,12-octadecatrienoyl-sulfoquinovosyldiacylglycerol (2'-18:3(5,9,12)/18:1(11Z)/16:0) [cytosol] + 0.00118279 2'-O-all-cis-5,9,12-octadecatrienoyl-sulfoquinovosyldiacylglycerol (2'-18:3(5,9,12)/18:1(9Z)/16:0) [cytosol] + 0.001185 2'-O-all-cis-5,9,12-octadecatrienoyl-sulfoquinovosyldiacylglycerol (2'-18:3(5,9,12)/18:2(9Z,12Z)/16:0) [cytosol] + 0.00118722 2'-O-all-cis-5,9,12-octadecatrienoyl-sulfoquinovosyldiacylglycerol (2'-18:3(5,9,12)/18:3(9Z,12Z,15Z)/16:0) [cytosol] + 29.9486 ATP [cytosol] + 0.0252635 Butyrate (n-C4:0) [cytosol] + 2.23288e-07 beta-Carotene [thylakoid Lumen] + 0.0201673 Chlorophyll a [thylakoid Lumen] + 0.00882501 Chlorophyll b [thylakoid Lumen] + 0.104206 CTP [cytosol] + 0.0110867 L-Cysteine [cytosol] + 0.00217969 dATP [cytosol] + 0.00387501 dCTP [cytosol] + 0.0017281 Digalactosyldiacylglycerol (1-(9Z)-octadecenoyl,2-hexadecanoyl, 18:1(9Z)/16:0) [chloroplast] + 0.000299752 Digalactosyldiacylglycerol (1-(9Z)-octadecenoyl,2-(7Z)-hexadecenoyl, 18:1(9Z)/16:1(7Z)) [chloroplast] + 0.000299752 Digalactosyldiacylglycerol (1-(9Z)-octadecenoyl,2-(9Z)-hexadecenoyl, 18:1(9Z)/16:1(9Z)) [chloroplast] + 0.000400552 Digalactosyldiacylglycerol (1-(9Z)-octadecenoyl,2-(7Z,10Z)-hexadecadienoyl, 18:1(9Z)/16:2(7Z,10Z)) [chloroplast] + 0.000200717 Digalactosyldiacylglycerol (1-(9Z)-octadecenoyl,2-(4Z,7Z,10Z)-hexadecatrienoyl, 18:1(9Z)/16:3(4Z,7Z,10Z)) [chloroplast] + 0.000200717 Digalactosyldiacylglycerol (1-(9Z)-octadecenoyl,2-(7Z,10Z,13Z)-hexadecatrienoyl, 18:1(9Z)/16:3(7Z,10Z,13Z)) [chloroplast] + 0.00333054 Digalactosyldiacylglycerol (1-(9Z,12Z)-octadecadienoyl,2-hexadecanoyl, 18:2(9Z,12Z)/16:0) [chloroplast] + 0.00030041 Digalactosyldiacylglycerol (1-(9Z,12Z)-octadecadienoyl,2-(7Z)-hexadecenoyl, 18:2(9Z,12Z)/16:1(7Z)) [chloroplast] + 0.00030041 Digalactosyldiacylglycerol (1-(9Z,12Z)-octadecadienoyl,2-(9Z)-hexadecenoyl, 18:2(9Z,12Z)/16:1(9Z)) [chloroplast] + 0.000535244 Digalactosyldiacylglycerol (1-(9Z,12Z)-octadecadienoyl,2-(7Z,10Z)-hexadecadienoyl, 18:2(9Z,12Z)/16:2(7Z,10Z)) [chloroplast] + 0.000268213 Digalactosyldiacylglycerol (1-(9Z,12Z)-octadecadienoyl,2-(4Z,7Z,10Z)-hexadecatrienoyl, 18:2(9Z,12Z)/16:3(4Z,7Z,10Z)) [chloroplast] + 0.000268213 Digalactosyldiacylglycerol (1-(9Z,12Z)-octadecadienoyl,2-(7Z,10Z,13Z)-hexadecatrienoyl, 18:2(9Z,12Z)/16:3(7Z,10Z,13Z)) [chloroplast] + 0.00240328 Digalactosyldiacylglycerol (1-(9Z,12Z,15Z)-octadecatrienoyl,2-hexadecanoyl, 18:3(9Z,12Z,15Z)/16:0) [chloroplast] + 0.000536431 Digalactosyldiacylglycerol (1-(9Z,12Z,15Z)-octadecatrienoyl,2-(7Z,10Z)-hexadecadienoyl, 18:3(9Z,12Z,15Z)/16:2(7Z,10Z)) [chloroplast] + 0.000739223 Digalactosyldiacylglycerol (1-(9Z,12Z,15Z)-octadecatrienoyl,2-(4Z,7Z,10Z)-hexadecatrienoyl, 18:3(9Z,12Z,15Z)/16:3(4Z,7Z,10Z)) [chloroplast] + 0.000739223 Digalactosyldiacylglycerol (1-(9Z,12Z,15Z)-octadecatrienoyl,2-(7Z,10Z,13Z)-hexadecatrienoyl, 18:3(9Z,12Z,15Z)/16:3(7Z,10Z,13Z)) [chloroplast] + 0.000269407 Digalactosyldiacylglycerol (1-(9Z,12Z,15Z)-octadecatrienoyl,2-(4Z,7Z,10Z,13Z)-hexadecatetraenoyl, 18:3(9Z,12Z,15Z)/16:4(4Z,7Z,10Z,13Z)) [chloroplast] + 0.00387501 dGTP [cytosol] + 7.6956e-05 diacylglyceryl-N,N,N-trimethylhomoserine (16:0/18:1(11Z)) [cytosol] + 7.6956e-05 diacylglyceryl-N,N,N-trimethylhomoserine (16:0/18:1(9Z)) [cytosol] + 0.00111119 diacylglyceryl-N,N,N-trimethylhomoserine (16:0/18:2(9Z,12Z)) [cytosol] + 0.00389987 diacylglyceryl-N,N,N-trimethylhomoserine (16:0/18:3(5Z,9Z,12Z)) [cytosol] + 0.00209495 diacylglyceryl-N,N,N-trimethylhomoserine (16:0/18:4(5Z,9Z,12Z,15Z)) [cytosol] + 7.43346e-05 diacylglyceryl-N,N,N-trimethylhomoserine (18:1(11Z)/18:1(11Z)) [cytosol] + 7.43346e-05 diacylglyceryl-N,N,N-trimethylhomoserine (18:1(11Z)/18:1(9Z)) [cytosol] + 0.000201233 diacylglyceryl-N,N,N-trimethylhomoserine (18:1(11Z)/18:2(9Z,12Z)) [cytosol] + 0.000403535 diacylglyceryl-N,N,N-trimethylhomoserine (18:1(11Z)/18:3(5Z,9Z,12Z)) [cytosol] + 0.000269737 diacylglyceryl-N,N,N-trimethylhomoserine (18:1(11Z)/18:4(5Z,9Z,12Z,15Z)) [cytosol] + 7.43346e-05 diacylglyceryl-N,N,N-trimethylhomoserine (18:1(9Z)/18:1(11Z)) [cytosol] + 7.43346e-05 diacylglyceryl-N,N,N-trimethylhomoserine (18:1(9Z)/18:1(9Z)) [cytosol] + 0.000201233 diacylglyceryl-N,N,N-trimethylhomoserine (18:1(9Z)/18:2(9Z,12Z)) [cytosol] + 0.000403535 diacylglyceryl-N,N,N-trimethylhomoserine (18:1(9Z)/18:3(5Z,9Z,12Z)) [cytosol] + 0.000269737 diacylglyceryl-N,N,N-trimethylhomoserine (18:1(9Z)/18:4(5Z,9Z,12Z,15Z)) [cytosol] + 7.45306e-05 diacylglyceryl-N,N,N-trimethylhomoserine (18:2(9Z,12Z)/18:1(11Z)) [cytosol] + 7.45306e-05 diacylglyceryl-N,N,N-trimethylhomoserine (18:2(9Z,12Z)/18:1(9Z)) [cytosol] + 0.00040353 diacylglyceryl-N,N,N-trimethylhomoserine (18:2(9Z,12Z)/18:2(9Z,12Z)) [cytosol] + 0.00161842 diacylglyceryl-N,N,N-trimethylhomoserine (18:2(9Z,12Z)/18:3(5Z,9Z,12Z)) [cytosol] + 7.5126e-05 diacylglyceryl-N,N,N-trimethylhomoserine (18:2(9Z,12Z)/18:4(5Z,9Z,12Z,15Z)) [cytosol] + 0.000336279 diacylglyceryl-N,N,N-trimethylhomoserine (18:3(9Z,12Z,15Z)/18:1(11Z)) [cytosol] + 0.000336279 diacylglyceryl-N,N,N-trimethylhomoserine (18:3(9Z,12Z,15Z)/18:1(9Z)) [cytosol] + 0.00108183 diacylglyceryl-N,N,N-trimethylhomoserine (18:3(9Z,12Z,15Z)/18:3(5Z,9Z,12Z)) [cytosol] + 0.000406767 diacylglyceryl-N,N,N-trimethylhomoserine (18:3(9Z,12Z,15Z)/18:4(5Z,9Z,12Z,15Z)) [cytosol] + 0.00217969 dTTP [cytosol] + 0.696996 D-Galactose [cytosol] + 0.082534 L-Glutamine [cytosol] + 0.082534 L-Glutamate [cytosol] + 0.0997799 Glycine [cytosol] + 0.0120835 Glycerol [cytosol] + 0.104206 GTP [cytosol] + 29.89 H2O [cytosol] + 0.0105939 L-Histidine [cytosol] + 0.03326 L-Isoleucine [cytosol] + 0.0813021 L-Leucine [cytosol] + 1.03669e-07 Loroxanthin [thylakoid Lumen] + 1.99364e-07 Lutein [thylakoid Lumen] + 0.0197096 L-Lysine [cytosol] + 0.328363 D-Mannose [cytosol] + 0.0105939 L-Methionine [cytosol] + 0.000200493 Monogalactosyldiacylglycerol (1-(9Z,12Z)-octadecadienoyl,2-hexadecanoyl, 18:2(9Z,12Z)/16:0) [chloroplast] + 0.00020103 Monogalactosyldiacylglycerol (1-(9Z,12Z)-octadecadienoyl,2-(7Z)-hexadecenoyl, 18:2(9Z,12Z)/16:1(7Z)) [chloroplast] + 0.00020103 Monogalactosyldiacylglycerol (1-(9Z,12Z)-octadecadienoyl,2-(9Z)-hexadecenoyl, 18:2(9Z,12Z)/16:1(9Z)) [chloroplast] + 0.000403142 Monogalactosyldiacylglycerol (1-(9Z,12Z)-octadecadienoyl,2-(7Z,10Z)-hexadecadienoyl, 18:2(9Z,12Z)/16:2(7Z,10Z)) [chloroplast] + 0.000404224 Monogalactosyldiacylglycerol (1-(9Z,12Z)-octadecadienoyl,2-(4Z,7Z,10Z)-hexadecatrienoyl, 18:2(9Z,12Z)/16:3(4Z,7Z,10Z)) [chloroplast] + 0.000404224 Monogalactosyldiacylglycerol (1-(9Z,12Z)-octadecadienoyl,2-(7Z,10Z,13Z)-hexadecatrienoyl, 18:2(9Z,12Z)/16:3(7Z,10Z,13Z)) [chloroplast] + 0.00324254 Monogalactosyldiacylglycerol (1-(9Z,12Z)-octadecadienoyl,2-(4Z,7Z,10Z,13Z)-hexadecatetraenoyl, 18:2(9Z,12Z)/16:4(4Z,7Z,10Z,13Z)) [chloroplast] + 0.00020103 Monogalactosyldiacylglycerol (1-(9Z,12Z,15Z)-octadecatrienoyl,2-hexadecanoyl, 18:3(9Z,12Z,15Z)/16:0) [chloroplast] + 0.00040423 Monogalactosyldiacylglycerol (1-(9Z,12Z,15Z)-octadecatrienoyl,2-(7Z,10Z)-hexadecadienoyl, 18:3(9Z,12Z,15Z)/16:2(7Z,10Z)) [chloroplast] + 0.00324254 Monogalactosyldiacylglycerol (1-(9Z,12Z,15Z)-octadecatrienoyl,2-(4Z,7Z,10Z)-hexadecatrienoyl, 18:3(9Z,12Z,15Z)/16:3(4Z,7Z,10Z)) [chloroplast] + 0.00324254 Monogalactosyldiacylglycerol (1-(9Z,12Z,15Z)-octadecatrienoyl,2-(7Z,10Z,13Z)-hexadecatrienoyl, 18:3(9Z,12Z,15Z)/16:3(7Z,10Z,13Z)) [chloroplast] + 0.0284491 Monogalactosyldiacylglycerol (1-(9Z,12Z,15Z)-octadecatrienoyl,2-(4Z,7Z,10Z,13Z)-hexadecatetraenoyl, 18:3(9Z,12Z,15Z)/16:4(4Z,7Z,10Z,13Z)) [chloroplast] + 8.77202e-08 Neoxanthin [thylakoid Lumen] + 0.00191944 1-Phosphatidyl-D-myo-inositol (1-(11Z)-octadecenoyl,2-hexadecanoyl, 18:1(11Z)/16:0) [cytosol] + 0.000258387 1-Phosphatidyl-D-myo-inositol (1-(9Z)-octadecenoyl,2-hexadecanoyl, 18:1(9Z)/16:0) [cytosol] + 0.00234571 phosphatidylethanolamine (18:0/18:3(5Z,9Z,12Z)) [cytosol] + 0.000653357 phosphatidylethanolamine (18:0/18:4(5Z,9Z,12Z,15Z)) [cytosol] + 0.00310733 phosphatidylethanolamine (18:1(11Z)/18:3(5Z,9Z,12Z)) [cytosol] + 0.000127175 phosphatidylethanolamine (18:1(11Z)/18:4(5Z,9Z,12Z,15Z)) [cytosol] + 9.41615e-05 phosphatidylethanolamine (18:1(9Z)/18:3(5Z,9Z,12Z)) [cytosol] + 3.85379e-06 phosphatidylethanolamine (18:1(9Z)/18:4(5Z,9Z,12Z,15Z)) [cytosol] + 0.000196544 phosphatidylethanolamine (18:2(9Z,12Z)/18:3(5Z,9Z,12Z)) [cytosol] + 0.000611114 Phosphatidylglycerol (1-(11Z)-octadecenoyl,2-hexadecanoyl, 18:1(11Z)/16:0) [chloroplast] + 0.000449362 Phosphatidylglycerol (1-(11Z)-octadecenoyl,2-(3E)-hexadecenoyl, 18:1(11Z)/16:1(3E)) [chloroplast] + 0.000611114 Phosphatidylglycerol (1-(9Z)-octadecenoyl,2-hexadecanoyl, 18:1(9Z)/16:0) [chloroplast] + 0.000449362 Phosphatidylglycerol (1-(9Z)-octadecenoyl,2-(3E)-hexadecenoyl, 18:1(9Z)/16:1(3E)) [chloroplast] + 0.00073531 Phosphatidylglycerol (1-(9Z,12Z)-octadecadienoyl,2-hexadecanoyl, 18:2(9Z,12Z)/16:0) [chloroplast] + 0.00335883 Phosphatidylglycerol (1-(9Z,12Z)-octadecadienoyl,2-(3E)-hexadecenoyl, 18:2(9Z,12Z)/16:1(3E)) [chloroplast] + 0.000737304 Phosphatidylglycerol (1-(9Z,12Z,15Z)-octadecatrienoyl,2-hexadecanoyl, 18:3(9Z,12Z,15Z)/16:0) [chloroplast] + 0.00123218 Phosphatidylglycerol (1-(9Z,12Z,15Z)-octadecatrienoyl,2-(3E)-hexadecenoyl, 18:3(9Z,12Z,15Z)/16:1(3E)) [chloroplast] + 0.0353541 L-Phenylalanine [cytosol] + 0.030046 Propionate (n-C3:0) [cytosol] + 0.0469335 L-Proline [cytosol] + 1.03784e-06 Rhodopsin [eyespot] + 0.0230356 L-Serine [cytosol] + 0.00244536 Sulfoquinovosyldiacylglycerol (dihexadecanoyl, n-C16:0) [chloroplast] + 0.000483215 Sulfoquinovosyldiacylglycerol (1-(11Z)-octadecenoyl,2-hexadecanoyl, 18:1(11Z)/16:0) [chloroplast] + 0.000483215 Sulfoquinovosyldiacylglycerol (1-(9Z)-octadecenoyl,2-hexadecanoyl, 18:1(9Z)/16:0) [chloroplast] + 0.000726603 Sulfoquinovosyldiacylglycerol (1-(9Z,12Z)-octadecadienoyl,2-hexadecanoyl, 18:2(9Z,12Z)/16:0) [chloroplast] + 0.000776961 Sulfoquinovosyldiacylglycerol (1-(9Z,12Z,15Z)-octadecatrienoyl,2-hexadecanoyl, 18:3(9Z,12Z,15Z)/16:0) [chloroplast] + 0.00132863 Triacylglycerol (16:0/18:1(11Z)/16:0) [cytosol] + 0.00128536 Triacylglycerol (16:0/18:1(11Z)/18:0) [cytosol] + 0.00128838 Triacylglycerol (16:0/18:1(11Z)/18:1(11Z)) [cytosol] + 0.00128838 Triacylglycerol (16:0/18:1(11Z)/18:1(9Z)) [cytosol] + 0.00129445 Triacylglycerol (16:0/18:1(11Z)/18:3(5Z,9Z,12Z)) [cytosol] + 0.0012975 Triacylglycerol (16:0/18:1(11Z)/18:4(5Z,9Z,12Z,15Z)) [cytosol] + 0.00132863 Triacylglycerol (16:0/18:1(9Z)/16:0) [cytosol] + 0.00128536 Triacylglycerol (16:0/18:1(9Z)/18:0) [cytosol] + 0.00128838 Triacylglycerol (16:0/18:1(9Z)/18:1(11Z)) [cytosol] + 0.00128838 Triacylglycerol (16:0/18:1(9Z)/18:1(9Z)) [cytosol] + 0.00129445 Triacylglycerol (16:0/18:1(9Z)/18:3(5Z,9Z,12Z)) [cytosol] + 0.0012975 Triacylglycerol (16:0/18:1(9Z)/18:4(5Z,9Z,12Z,15Z)) [cytosol] + 0.00128536 Triacylglycerol (18:0/18:1(9Z)/16:0) [cytosol] + 0.00124483 Triacylglycerol (18:0/18:1(9Z)/18:0) [cytosol] + 0.00124766 Triacylglycerol (18:0/18:1(9Z)/18:1(11Z)) [cytosol] + 0.00124766 Triacylglycerol (18:0/18:1(9Z)/18:1(9Z)) [cytosol] + 0.00125335 Triacylglycerol (18:0/18:1(9Z)/18:3(5Z,9Z,12Z)) [cytosol] + 0.00125621 Triacylglycerol (18:0/18:1(9Z)/18:4(5Z,9Z,12Z,15Z)) [cytosol] + 0.00128838 Triacylglycerol (18:1(11Z)/18:1(11Z)/16:0) [cytosol] + 0.00124766 Triacylglycerol (18:1(11Z)/18:1(11Z)/18:0) [cytosol] + 0.00125051 Triacylglycerol (18:1(11Z)/18:1(11Z)/18:1(11Z)) [cytosol] + 0.00125051 Triacylglycerol (18:1(11Z)/18:1(11Z)/18:1(9Z)) [cytosol] + 0.00125622 Triacylglycerol (18:1(11Z)/18:1(11Z)/18:3(5Z,9Z,12Z)) [cytosol] + 0.0012591 Triacylglycerol (18:1(11Z)/18:1(11Z)/18:4(5Z,9Z,12Z,15Z)) [cytosol] + 0.00128838 Triacylglycerol (18:1(11Z)/18:1(9Z)/16:0) [cytosol] + 0.00124766 Triacylglycerol (18:1(11Z)/18:1(9Z)/18:0) [cytosol] + 0.00125051 Triacylglycerol (18:1(11Z)/18:1(9Z)/18:1(11Z)) [cytosol] + 0.00125051 Triacylglycerol (18:1(11Z)/18:1(9Z)/18:1(9Z)) [cytosol] + 0.00125622 Triacylglycerol (18:1(11Z)/18:1(9Z)/18:3(5Z,9Z,12Z)) [cytosol] + 0.0012591 Triacylglycerol (18:1(11Z)/18:1(9Z)/18:4(5Z,9Z,12Z,15Z)) [cytosol] + 0.00128838 Triacylglycerol (18:1(9Z)/18:1(11Z)/16:0) [cytosol] + 0.00124766 Triacylglycerol (18:1(9Z)/18:1(11Z)/18:0) [cytosol] + 0.00125051 Triacylglycerol (18:1(9Z)/18:1(11Z)/18:1(11Z)) [cytosol] + 0.00125051 Triacylglycerol (18:1(9Z)/18:1(11Z)/18:1(9Z)) [cytosol] + 0.00125622 Triacylglycerol (18:1(9Z)/18:1(11Z)/18:3(5Z,9Z,12Z)) [cytosol] + 0.0012591 Triacylglycerol (18:1(9Z)/18:1(11Z)/18:4(5Z,9Z,12Z,15Z)) [cytosol] + 0.00128838 Triacylglycerol (18:1(9Z)/18:1(9Z)/16:0) [cytosol] + 0.00124766 Triacylglycerol (18:1(9Z)/18:1(9Z)/18:0) [cytosol] + 0.00125051 Triacylglycerol (18:1(9Z)/18:1(9Z)/18:1(11Z)) [cytosol] + 0.00125051 Triacylglycerol (18:1(9Z)/18:1(9Z)/18:1(9Z)) [cytosol] + 0.00125622 Triacylglycerol (18:1(9Z)/18:1(9Z)/18:3(5Z,9Z,12Z)) [cytosol] + 0.0012591 Triacylglycerol (18:1(9Z)/18:1(9Z)/18:4(5Z,9Z,12Z,15Z)) [cytosol] + 0.0928815 L-Threonine [cytosol] + 0.00603607 L-Tryptophan [cytosol] + 0.00603607 L-Tyrosine [cytosol] + 0.0586156 UTP [cytosol] + 0.0560492 L-Valine [cytosol] + 5.58219e-08 Violaxanthin [thylakoid Lumen] + 4.78474e-08 Zeaxanthin [thylakoid Lumen] → 29.89 ADP [cytosol] + 29.89 H+ [cytosol] + 29.89 Phosphate [cytosol] | several | - | - | -

Subsystem: Biomass